IPL1
Saccharomyces cerevisiae, iPTMnet

Note: the organism is that of the substrates

Substrates (phosphorylation sites) (7):
- IPL1 (aurora kinase): S5 (PhosphoGRID); T260 (PhosphoGRID); S5 (UniProt); T260 (UniProt); PMID 12408861, 19779198, 19795423, 19823750, 20702584, 21177495
- MAD3 (Mad3p): S10 (PhosphoGRID); S303 (PhosphoGRID); S337 (PhosphoGRID); S486 (PhosphoGRID); PMID 17504936, 17563356
- DAM1 (Dam1p): S20 (PhosphoGRID); S257 (PhosphoGRID); S265 (PhosphoGRID); S292 (PhosphoGRID); S20 (UniProt); S257 (UniProt); S265 (UniProt); S292 (UniProt); PMID 12408861, 19779198, 19923271, 20702584, 21126336
- SPC34 (Spc34p): T199 (PhosphoGRID); T199 (UniProt); PMID 12408861, 17330950
- ASE1 (Ase1p): S337 (PhosphoGRID); S809 (PhosphoGRID); T524 (PhosphoGRID); T680 (PhosphoGRID); T733 (PhosphoGRID); PMID 17765685
- ASK1 (Ask1p): S200 (PhosphoGRID); S200 (UniProt); PMID 12408861, 18407956, 19779198
- MIF2 (Mif2p): S154 (PhosphoGRID); S54 (PhosphoGRID); S98 (PhosphoGRID); PMID 14581449, 19779198
